4-Hydroxy-3-methylbenzaldehyde
KEGG compound C21166

## Properties
- Formula: C8H8O2
- Exact mass: 136.0524
- Mol weight: 136.15

## Reactions
- 2,4-Dimethylphenol + 4 Oxidized azurin + H2O <=> 4-Hydroxy-3-methylbenzaldehyde + 4 Reduced azurin + 4 H+ (R11194, EC 1.17.9.1)
- 4-Hydroxy-3-methylbenzaldehyde + NADP+ + H2O <=> 4-Hydroxy-3-methylbenzoate + NADPH + H+ (R11195, EC 1.2.1.96)

## Pathways
- Toluene degradation (map00623)
- Microbial metabolism in diverse environments (map01120)

## Cross-references
- CAS: 15174-69-3
- PubChem: 313369426
- ChEBI: 190392
